Ligand: bemarituzumab
Type: antibody

Targets:
Fc gamma receptor IIIa [FCGR3A] (antibody, binding; pKd 8.0; human; PMID 32965540)
fibroblast growth factor receptor 2 [FGFR2] (antibody, binding; pKd 9.2; human; PMID 32965540)